Reaction: ATP + Glycine + tRNA(Gly) <-> Diphosphate + AMP + Glycyl-tRNA(Gly) (SABIO-RK)

Homo sapiens: glycine---tRNA ligase (EC 6.1.1.14), GARS1 (P41250). Source: Crystal structure of human wildtype and S581L-mutant glycyl-tRNA synthetase, an enzyme underlying distal spinal muscular atrophy (PMID 17544401).
  tRNA(Gly) + Glycine + ATP => AMP + Diphosphate + Glycyl-tRNA(Gly); recombinant; pH 7.5, 37 °C; concentration(ATP) 0.005 M, Km(tRNA(Gly)) 1.3e-06 ± 5e-07 M, kcat 0.31 ± 0.02 s^-1, Km(Glycine) 1.52e-05 ± 5.5e-06 M
  ATP + tRNA(Gly) + Glycine => Diphosphate + Glycyl-tRNA(Gly) + AMP; kcat 0.09 ± 0.01 s^-1, concentration(ATP) 0.005 M, Km(Glycine) 5.91e-05 ± 1.35e-05 M, Km(tRNA(Gly)) 7e-07 ± 2e-07 M
Homo sapiens: glycine---tRNA ligase (EC 6.1.1.14), GARS1 (P41250). Source: Compound heterozygosity for loss-of-function GARS variants results in a multisystem developmental syndrome that includes severe growth retardation (PMID 28675565).
  Glycine + tRNA(Gly) + ATP => Glycyl-tRNA(Gly) + Diphosphate + AMP; tissue fibroblast; rate law Michaelis-Menten; recombinant; 37 °C; concentration(ATP) 0.002 M, concentration(Glycine) 0.05 M, Km(tRNA(Gly)) 7.4e-07 ± 3e-07 M, kcat/Km(tRNA(Gly)) 6.6e+04 M^-1 s^-1, kcat 0.049 ± 0.014 s^-1, concentration(unknown compound) 2e-08 to 6e-07 M, concentration(tRNA(Gly)) 3e-07 to 2e-05 M
  Glycine + ATP + tRNA(Gly) => Diphosphate + Glycyl-tRNA(Gly) + AMP; tissue fibroblast; Km(tRNA(Gly)) 5.5e-06 ± 2.2e-06 M, concentration(Enzyme) 2e-08 to 6e-07 M, kcat 0.0004 ± 0.0001 s^-1, concentration(ATP) 0.002 M, concentration(tRNA(Gly)) 3e-07 to 2e-05 M, concentration(Glycine) 0.05 M, kcat/Km(tRNA(Gly)) 72 M^-1 s^-1